MIR126: innate immunity interactions
Curated in InnateDB. Organism: Homo sapiens.

- MIR126 interacts with TSC1 (physical association; MIR126 rna). antisense rna, epithelial cell, embryonic kidney cell line, PMID 24270517